1,2-diacyl-sn-glycero-3-phospho-N-methylethanolamine (cpd40176) in ModelSEED biochemistry

formula C8H14NO8PR2, charge 0; SMILES *C(=O)OC[C@H](COP(=O)([O-])OCC[NH2+]C)OC(*)=O

ChEBI 64573

Formed in:
- S-Adenosyl-L-methionine + a 1,2-diacyl-sn-glycero-3-phosphoethanolamine <=> S-Adenosyl-homocysteine + H+ + 1,2-diacyl-sn-glycero-3-phospho-N-methylethanolamine (rxn48669)
- CDP-N-methylethanolamine + a 1,2-diacyl-sn-glycerol <=> CMP + H+ + 1,2-diacyl-sn-glycero-3-phospho-N-methylethanolamine (rxn50238)
Consumed in:
- S-Adenosyl-L-methionine + 1,2-diacyl-sn-glycero-3-phospho-N-methylethanolamine <=> S-Adenosyl-homocysteine + H+ + 1,2-diacyl-sn-glycero-3-phospho-N,N-dimethylethanolamine (rxn50094)